BLS1 (SGD:S000004400)
GO-CAM causal activity model. Organism: Saccharomyces cerevisiae S288C.

Annotated activities:
- BLS1 has no recorded molecular function [GO_REF:0000015]
- BLS1 acts in regulation of protein localization [PMID 23547030]
- BLS1 acts in endosome organization [PMID 23547030]
Other statements:
- BLS1 (located in endosome) [PMID 14562095]
- BLS1 (part of BLOC-1 complex) [PMID 23547030]